# Twinkle protein, mitochondrial (gene PEO1, UniProt Q96RR1, HMDBP11876, locus 10q24); also called Progressive external ophthalmoplegia 1 protein, T7 gp4-like protein with intramitochondrial nucleoid localization, T7-like mitochondrial DNA helicase

Organism: Homo sapiens
EC: 5.6.2.3
Specific function: Involved in mitochondrial DNA (mtDNA) metabolism. Could function as an adenine nucleotide-dependent DNA helicase. Function inferred to be critical for lifetime maintenance of mtDNA integrity. In vitro, forms in combination with POLG, a processive replication machinery, which can use double-stranded DNA (dsDNA) as template to synthesize single-stranded DNA (ssDNA) molecules. May be a key regulator of mtDNA copy number in mammals.

## Associated metabolites
Adenosine triphosphate; Water; ADP; Phosphate

## Gene Ontology
Biological process: transcription from mitochondrial promoter; protein hexamerization; DNA unwinding involved in replication; mitochondrial DNA replication; protein homooligomerization; cell death
Cellular component: mitochondrial nucleoid
Molecular function: 5'-3' DNA helicase activity; single-stranded DNA binding; ATP binding